# Bphy_4252 regulon

Organism: Burkholderia xenovorans LB400
Source: RegPrecise 3
Regulator type: Transcription factor
Size: 4 genes in 4 operons
Method: comparative genomics reconstruction; positions are relative to the first gene's start codon

Regulated operons:
Operon Bphy_4542
  Site: ATTTTGAATTCAAAAT at -37 (score 5.8)
  Bphy_4542 (Bxe_A4451): Putative oxalate/formate antiporter, MFS superfamily
Operon Bphy_4252
  Sites: ATTTTGCATTCAAAAA at -143 (score 5.8); CTTTTGTATGCAAAAT at -7 (score 5.6)
  Bphy_4252 (Bxe_B3002): Transcriptional regulator associated with tricarboxylic transport, GntR family
Operon Bphy_4252
  Site: ATTTTGAATGCGAAAT at -7 (score 5.3)
  Bphy_4252 (Bxe_A4449): Transcriptional regulator associated with tricarboxylic transport, GntR family
Operon sgaA
  Sites: ATTTTGCATACAAAAG at -169 (score 5.6); TTTTTGAATGCAAAAT at -33 (score 5.8)
  sgaA (Bxe_B3001): Serine--glyoxylate aminotransferase (EC 2.6.1.45)

Biological process: Lactate utilization; Glycolate utilization
Regulator family: GntR/Others
Regulator locus tag: Bxe_B3002, Bxe_A4449
Regulog: Bphy_4252 - Burkholderia
